Data on one enzyme class from the literature (BRENDA)
Natural substrates and products in Aspergillus parasiticus: (1'S)-averantin + NADPH + H+ + O2 -> (1'S,5'R)-5'-hydroxyaverantin + NADP+ + H2O [Yabe 1993]; (1'S)-averantin + [reduced NADPH-hemoprotein reductase] + O2 -> (1'S,5'R)-hydroxyaverantin + [oxidized NADPH-hemoprotein reductase] + H2O (the enzyme catalyzes a reaction in the aflatoxin biosynthesis pathway. No activity with (1'R)-averantin. The enzyme specifically hydroxylates (1'S)-averantin to both diastereomers (1'S,5'R)-hydroxyaverantin and (1'S,5'S)-hydroxyaverantin) [Yabe 1993, Yabe 2004]; (1'S)-averantin + [reduced NADPH-hemoprotein reductase] + O2 -> (1'S,5'S)-5'-hydroxyaverantin + [oxidized NADPH-hemoprotein reductase] + H2O [Yabe 1993]; (1'S)-averantin + [reduced NADPH-hemoprotein reductase] + O2 -> (1'S,5'S)-5'-hydroxyaverantin + [oxidized NADPH-hemoprotein reductase] + H2O (the enzyme catalyzes a reaction in the aflatoxin biosynthesis pathway. No activity with (1'R)-averantin. The enzyme specifically hydroxylates (1'S)-averantin to both diastereomers (1'S,5'R)-hydroxyaverantin and (1'S,5'S)-hydroxyaverantin) [Yabe 1993, Yabe 2004]; (1'S)-averantin + [reduced NADPH-hemoprotein reductase] + O2 -> (1'S,5'R)-hydroxyaverantin + [oxidized NADPH-hemoprotein reductase] + H2O (the enzyme catalyzes a reaction in the aflatoxin biosynthesis pathway. It specifically hydroxylates (1'S)-averantin to the diastereomers (1'S,5'R)-hydroxyaverantin and (1'S,5'S)-hydroxyaverantin) [Yu 1997]; (1'S)-averantin + [reduced NADPH-hemoprotein reductase] + O2 -> (1'S,5'S)-5'-hydroxyaverantin + [oxidized NADPH-hemoprotein reductase] + H2O (the enzyme catalyzes a reaction in the aflatoxin biosynthesis pathway. It specifically hydroxylates (1'S)-averantin to the diastereomers (1'S,5'R)-hydroxyaverantin and (1'S,5'S)-hydroxyaverantin) [Yu 1997]; averantin + [reduced NADPH-hemoprotein reductase] + O2 -> 5'-hydroxyaverantin + [oxidized NADPH-hemoprotein reductase] + H2O [Yu 1997]
Substrates and products in Aspergillus parasiticus: (1'S)-averantin + [reduced NADPH-hemoprotein reductase] + O2 -> (1'S,5'R)-hydroxyaverantin + [oxidized NADPH-hemoprotein reductase] + H2O (no activity with (1'R)-averantin. The enzyme specifically hydroxylates (1'S)-averantin to both diastereomers (1'S,5'R)-hydroxyaverantin and (1'S,5'S)-hydroxyaverantin) [Yabe 1993, Yabe 2004]; (1'S)-averantin + [reduced NADPH-hemoprotein reductase] + O2 -> (1'S,5'S)-5'-hydroxyaverantin + [oxidized NADPH-hemoprotein reductase] + H2O (no activity with (1'R)-averantin. The enzyme specifically hydroxylates (1'S)-averantin to both diastereomers (1'S,5'R)-hydroxyaverantin and (1'S,5'S)-hydroxyaverantin) [Yabe 1993, Yabe 2004]; the enzyme does not act on (1'R)-averantin [Yabe 1993]; (1'S)-averantin + [reduced NADPH-hemoprotein reductase] + O2 -> (1'S,5'R)-hydroxyaverantin + [oxidized NADPH-hemoprotein reductase] + H2O (the enzyme specifically hydroxylates (1'S)-averantin to the diastereomers (1'S,5'R)-hydroxyaverantin and (1'S,5'S)-hydroxyaverantin) [Yu 1997]; (1'S)-averantin + [reduced NADPH-hemoprotein reductase] + O2 -> (1'S,5'S)-5'-hydroxyaverantin + [oxidized NADPH-hemoprotein reductase] + H2O (the enzyme specifically hydroxylates (1'S)-averantin to the diastereomers (1'S,5'R)-hydroxyaverantin and (1'S,5'S)-hydroxyaverantin) [Yu 1997]
Cofactors in Aspergillus parasiticus: cytochrome P450 (a cytochrome P-450-type monooxygenase) [Yu 1997]
Function in Aspergillus parasiticus: malfunction (disruption of the avnA gene in the wild type aflatoxigenic Aspergillus parasiticus strain SU1-N3 results in a nonaflatoxigenic mutant which accumulates a bright yellow pigment. Norsolorinic acid and averantin are not converted to aflatoxin by the mutant whereas 5'-hydroxyaverantin, averufanin, averufin, versicolorin A, sterigmatocystin, and O-methylsterigmatocystin are converted to aflatoxins) [Yu 1997]; metabolism (the enzyme is involved in the conversion of averantin to averufin in the aflatoxin biosynthetic pathway) [Yu 1997]
Localisation in Aspergillus parasiticus: cytosol [Yabe 1993, Yabe 2004]; microsome [Yabe 1993]
Subunits in Aspergillus parasiticus: x * 56300, calculated from amino acid sequence [Yu 1997]; x * 56300, calculated from sequence [Yu 1997]
Molecular weight in Aspergillus parasiticus: 56300 Da (x * 56300, calculated from amino acid sequence) [Yu 1997]; 56300 Da (x * 56300, calculated from sequence) [Yu 1997]
Natural substrates and products in Aspergillus parasiticus SU1-N3: (1'S)-averantin + [reduced NADPH-hemoprotein reductase] + O2 -> (1'S,5'R)-hydroxyaverantin + [oxidized NADPH-hemoprotein reductase] + H2O (the enzyme catalyzes a reaction in the aflatoxin biosynthesis pathway. It specifically hydroxylates (1'S)-averantin to the diastereomers (1'S,5'R)-hydroxyaverantin and (1'S,5'S)-hydroxyaverantin) [Yu 1997]; (1'S)-averantin + [reduced NADPH-hemoprotein reductase] + O2 -> (1'S,5'S)-5'-hydroxyaverantin + [oxidized NADPH-hemoprotein reductase] + H2O (the enzyme catalyzes a reaction in the aflatoxin biosynthesis pathway. It specifically hydroxylates (1'S)-averantin to the diastereomers (1'S,5'R)-hydroxyaverantin and (1'S,5'S)-hydroxyaverantin) [Yu 1997]
Substrates and products in Aspergillus parasiticus SU1-N3: (1'S)-averantin + [reduced NADPH-hemoprotein reductase] + O2 -> (1'S,5'R)-hydroxyaverantin + [oxidized NADPH-hemoprotein reductase] + H2O (the enzyme specifically hydroxylates (1'S)-averantin to the diastereomers (1'S,5'R)-hydroxyaverantin and (1'S,5'S)-hydroxyaverantin) [Yu 1997]; (1'S)-averantin + [reduced NADPH-hemoprotein reductase] + O2 -> (1'S,5'S)-5'-hydroxyaverantin + [oxidized NADPH-hemoprotein reductase] + H2O (the enzyme specifically hydroxylates (1'S)-averantin to the diastereomers (1'S,5'R)-hydroxyaverantin and (1'S,5'S)-hydroxyaverantin) [Yu 1997]
Natural substrates and products in Aspergillus parasiticus NIAH-26: (1'S)-averantin + NADPH + H+ + O2 -> (1'S,5'R)-5'-hydroxyaverantin + NADP+ + H2O [Yabe 1993]
Substrates and products in Aspergillus parasiticus NIAH-26: the enzyme does not act on (1'R)-averantin [Yabe 1993]
Natural substrates and products in Aspergillus parasiticus SRRC 143: averantin + [reduced NADPH-hemoprotein reductase] + O2 -> 5'-hydroxyaverantin + [oxidized NADPH-hemoprotein reductase] + H2O [Yu 1997]

Enzyme: EC 1.14.14.116: averantin hydroxylase.
Synonyms: AdhA, AVN hydroxylase, AVN monooxygenase, avnA, CYP60A1, EC 1.14.13.174
BRENDA pathways: aflatoxin biosynthesis
MetaCyc pathways: (1'S,5'S)-averufin biosynthesis
Protein in Aspergillus parasiticus: studied in [Yabe 1993, Yabe 2004]; aflG (Q12732) (ATCC 56775) [Yu 1997]
Names used in Aspergillus parasiticus: AVN monooxygenase [Yabe 1993]; avnA [Yu 1997]; avnA (gene name, previously named ord-1) [Yu 1997]; CYP60A1 [Yu 1997]; AdhA [Yabe 2004]
Protein in Aspergillus parasiticus SU1-N3: aflG (Q12732) [Yu 1997]
Protein in Aspergillus parasiticus NIAH-26: studied in [Yabe 1993]
Protein in Aspergillus parasiticus SRRC 143: ATCC 56775 [Yu 1997]

References:
[Yabe 1993] Yabe, K.; Matsuyama, Y.; Ando, Y.; Nakajima, H.; Hamasaki, T. Stereochemistry during aflatoxin biosynthesis: Conversion of norsolorinic acid to averufin (1993), Appl. Environ. Microbiol., 59, 2486-2492.
[Yu 1997] Yu, J.; Chang, P.K.; Cary, J.W.; Bhatnagar, D.; Cleveland, T.E. avnA, a gene encoding a cytochrome P-450 monooxygenase, is involved in the conversion of averantin to averufin in aflatoxin biosynthesis in Aspergillus parasiticus (1997), Appl. Environ. Microbiol., 63, 1349-1356.
[Yabe 2004] Yabe, K.; Nakajima, H. Enzyme reactions and genes in aflatoxin biosynthesis (2004), Appl. Microbiol. Biotechnol., 64, 745-755.